TNFAIP3-interacting protein 3
KEGG ortholog K23836
Symbol: TNIP3, ABIN3

## Functional classification
KEGG Orthology (KO) > Not Included in Pathway or Brite > Unclassified: signaling and cellular processes > Signaling proteins

## Genes in model organisms
Homo sapiens (human): TNIP3
Mus musculus (house mouse): Tnip3
Rattus norvegicus (rat): Tnip3

## Cross-references
GO: 0031593

## References
Wullaert A et al. LIND/ABIN-3 is a novel lipopolysaccharide-inducible inhibitor of NF-kappaB activation. J Biol Chem 282:81-90 (2007) doi:10.1074/jbc.M607481200
